methylumbelliferyl-alpha-D-mannopyranoside
Homo sapiens, Comparative Toxicogenomics Database, MeSH C008512

Methylumbelliferyl-alpha-D-mannopyranoside analog results in decreased activity of protein:
- CA12, CA9 (PMID 22077347)
